tbx2b (ZFIN:ZDB-GENE-990726-27)
GO-CAM causal activity model. Organism: Danio rerio.

Annotated activities:
- tbx2b acts causally upstream of or within heart looping [PMID 18347092]
- tbx2b acts causally upstream of or within late distal convoluted tubule development [PMID 27840199]
- tbx2b acts causally upstream of or within atrioventricular canal development [PMID 27343557]
- tbx2b acts causally upstream of or within pineal gland development [PMID 27317804]
- tbx2b acts causally upstream of or within retinal cone cell fate commitment [PMID 26936243]
- tbx2b acts causally upstream of or within photoreceptor cell development [PMID 24465536]
- tbx2b acts causally upstream of or within regulation of heart contraction [PMID 18347092]
- tbx2b acts causally upstream of or within proximal convoluted tubule development [PMID 27840199]
- tbx2b acts causally upstream of or within cell adhesion [PMID 16033799]
- tbx2b acts causally upstream of or within embryonic heart tube development [PMID 18347092]
- tbx2b acts causally upstream of or within brain development [PMID 16033799]
- tbx2b acts causally upstream of or within retinal cone cell fate determination [PMID 30592497]
- tbx2b acts causally upstream of or within pronephros development [PMID 27840199]
- tbx2b acts causally upstream of or within epithalamus development [PMID 18385257]
- tbx2b acts causally upstream of or within camera-type eye photoreceptor cell differentiation [PMID 24681822]
- tbx2b acts causally upstream of or within photoreceptor cell fate specification [PMID 19179291]
- tbx2b acts causally upstream of or within cardiac chamber development [PMID 21448936]
- tbx2b acts causally upstream of or within retinal cone cell development [PMID 15755805]
- tbx2b acts causally upstream of or within cell migration involved in gastrulation [PMID 16033799]
- tbx2b acts causally upstream of or within neuron fate commitment [PMID 16033799]
- tbx2b acts causally upstream of or within notochord development [PMID 16033799]
- tbx2b acts causally upstream of or within axial mesoderm development [PMID 10331981]
- tbx2b acts causally upstream of or within retinal rod cell development [PMID 15755805]